# gibberellin 13-oxidase
KEGG ortholog K20666
Symbol: CYP714B
EC: 1.14.-.-

[Reactions catalysed]
  Gibberellin A12 <=> Gibberellin A53 (R06329)

[Pathways]
  Diterpenoid biosynthesis (map00904)
  Metabolic pathways (map01100)
  Biosynthesis of secondary metabolites (map01110)

[Functional classification]
  KEGG Orthology (KO) > Brite Hierarchies > Protein families: metabolism > Cytochrome P450
  Cytochrome P450 > Cytochrome P450, plant type > CYP714 family

[Genes in model organisms]
  Oryza sativa japonica (Japanese rice): CYP714B2, CYP714B1

[References]
  Magome H et al. CYP714B1 and CYP714B2 encode gibberellin 13-oxidases that reduce gibberellin activity in rice. Proc Natl Acad Sci U S A 110:1947-52 (2013) PMID:23319637 [CYP714B1 CYP714B2]
